Grik2+Grik4
Organism: Mus musculus

Ligands in cell-cell communication lists:
- Slc17a6+Gls: listed by CellChatDB v2; Glutamate signalling; non-protein signaling; PMID 24155668, 31776169, 32594024
- Slc17a6+Gls2: listed by CellChatDB v2; Glutamate signalling; non-protein signaling; PMID 24155668, 31776169, 32594024
- Slc17a7+Gls: listed by CellChatDB v2; Glutamate signalling; non-protein signaling; PMID 24155668, 31776169, 32594024
- Slc17a7+Gls2: listed by CellChatDB v2; Glutamate signalling; non-protein signaling; PMID 24155668, 31776169, 32594024
- Slc17a8+Gls: listed by CellChatDB v2; Glutamate signalling; non-protein signaling; PMID 24155668, 31776169, 32594024
- Slc17a8+Gls2: listed by CellChatDB v2; Glutamate signalling; non-protein signaling; PMID 24155668, 31776169, 32594024
- Slc1a1+Gls: listed by CellChatDB v2; Glutamate signalling; non-protein signaling; PMID 24155668, 31776169, 32594024
- Slc1a1+Gls2: listed by CellChatDB v2; Glutamate signalling; non-protein signaling; PMID 24155668, 31776169, 32594024
- Slc1a2+Gls: listed by CellChatDB v2; Glutamate signalling; non-protein signaling; PMID 24155668, 31776169, 32594024
- Slc1a2+Gls2: listed by CellChatDB v2; Glutamate signalling; non-protein signaling; PMID 24155668, 31776169, 32594024
- Slc1a3+Gls: listed by CellChatDB v2; Glutamate signalling; non-protein signaling; PMID 24155668, 31776169, 32594024
- Slc1a3+Gls2: listed by CellChatDB v2; Glutamate signalling; non-protein signaling; PMID 24155668, 31776169, 32594024
- Slc1a6+Gls: listed by CellChatDB v2; Glutamate signalling; non-protein signaling; PMID 24155668, 31776169, 32594024
- Slc1a6+Gls2: listed by CellChatDB v2; Glutamate signalling; non-protein signaling; PMID 24155668, 31776169, 32594024
- Slc1a7+Gls: listed by CellChatDB v2; Glutamate signalling; non-protein signaling; PMID 24155668, 31776169, 32594024
- Slc1a7+Gls2: listed by CellChatDB v2; Glutamate signalling; non-protein signaling; PMID 24155668, 31776169, 32594024